MNXR196218: UDP-glucuronate:betanin beta-D-glucuronosyltransferase

Reaction: UDP (MNXM1102128) + amaranthin (MNXM1371745) = UDP-alpha-D-glucuronate (MNXM1104890) + Betanin (MNXM1371651)
Mass and charge balanced.
EC numbers: 2.4.1.-

The same reaction in each source database:
- KEGG R08824 (UDP-glucuronate:betanin beta-D-glucuronosyltransferase): Betanin + UDP-glucuronate <=> Amaranthin + UDP
